Organism: Homo sapiens

Complexes listed under this subunit:
- OGA x2, [this subunit] x2 [PDB; PDB:5vvx]
- [this subunit] x2 [PDB; PDB:3tyy, PDB:3umn, PDB:7dtg, PDB:3jt0]

Subunit: LMNB1